Glycan: (Gal)3 (GlcNAc)5 (LFuc)1 (Man)3 (Neu5Ac)3
KEGG glycan G04588

Properties
  Mass: 3026.8
  Composition: (Gal)3 (GlcNAc)5 (LFuc)1 (Man)3 (Neu5Ac)3

Cross-references
  CCSD
  GlyTouCan: G70076VV
  JCGGDB: JCGG-STR011063
